MNXR194342: reaction in the MetaNetX namespace

Reaction: decanoate + H(+) + ATP = decanoyl-AMP + diphosphate
Mass and charge balanced.
Compounds:
- decanoate (MNXM1043; chebi:27689), C10H19O2, charge -1, SMILES CCCCCCCCCC(=O)[O-]
- H(+) (MNXM1; mnx:PROTON), H, charge 1, SMILES [H+]
- ATP (MNXM3; chebi:30616), C10H12N5O13P3, charge -4, SMILES NC1=NC=NC2=C1N=CN2[C@@H]1O[C@H](COP(=O)([O-])OP(=O)([O-])OP(=O)([O-])[O-])[C@@H](O)[C@H]1O
- decanoyl-AMP (MNXM1119364; chebi:156261), C20H31N5O8P, charge -1, SMILES CCCCCCCCCC(=O)OP(=O)([O-])OC[C@H]1O[C@@H](N2C=NC3=C2N=CN=C3N)[C@H](O)[C@@H]1O
- diphosphate (MNXM11; chebi:33019), HO7P2, charge -3, SMILES [H]OP(=O)([O-])OP(=O)([O-])[O-]

The same reaction in each source database:
- Rhea 65008: decanoate + ATP + H(+) = decanoyl-AMP + diphosphate
